Relations of Homo sapiens PRR7-AS1 in Comparative Toxicogenomics Database, through Pathway Commons

PRR7-AS1 is affected by benzo[a]pyrene [PMID 32234424]; birabresib [PMID 35486664].